Pathway figure: Pharmacological Effects of Polyphenol Phytochemicals on the Intestinal Inflammation via Targeting TLR4/NFKB Signaling Pathway
Paper: Pharmacological Effects of Polyphenol Phytochemicals on the Intestinal Inflammation via Targeting TLR4/NF-κB Signaling Pathway. Caiyun Yu, et al. Int J Mol Sci. 2022 Jul;23(13):6939. PMC9266441, F2
Automatic matches of the figure's words to Homo sapiens gene names (unchecked): CGA, MT-CO1, MYD88, TIRAP, IRAK1, IRAK4, TRAF6, TLR4, IRF3

Caption: The intestinal anti-inflammatory mediated effects of polyphenols along the TLR4 signaling pathway. EGCG, epigallocatechin-3-gallate; C3G, cyanidin-3-glucoside; MV3G, malvidin 3-glucoside; P3G, pelargonidin-3-O-glucoside; CAPE, caffeic acid phenethyl ester; CGA, chlorogenic acid; EA, ellagic acid. Inhibition; Promotion; Promotion.
